The Phage Mu Holin-like Releasin (Releasin) Family (TC 1.E.66)
============================================================

Transporter Classification Database family. Class 1: Channels/Pores; subclass 1.E: Holins. 31 transport systems.

1.E.66.1.1  Gp25 protein of E. coli phage Mu of 99 aas. It functions as a holin but has been called a releasin (Chamblee et al. 2022). Its gene is Mup25.
  Example: Gp25 of phage Mu
  Substrates: protein
  Protein: Mup25 (Q9T1W9) - Releasin protein - Escherichia phage Mu (Bacteriophage Mu) - 1 TMS - Host cytoplasm

1.E.66.1.2  Uncharacterized DUF2730 protein of 102 aas and 1 N-terminal TMS.
  Example: UP of Myoviridae sp.
  Protein: DAY58160.1 - MAG TPA: Protein of unknown function (DUF2730) - Myoviridae sp. - 1 TMS

1.E.66.1.3  Mu-like phage gp25 protein of 80 aas and 1 N-terminal TMS.
  Example: Gp25 of Glaesserella parasuis
  Protein: DAY08768.1 - MAG TPA: Protein of unknown function (DUF2730) - Myoviridae sp. - 1 TMS

1.E.66.1.4  Putative Mu-like phage gp25 protein of 107 aas and 1 N-terminal TMS.
  Example: gp25-like protein of Avibacterium paragallinarum
  Protein: CDF98922.1 - Putative Mu-like phage gp25 - Avibacterium paragallinarum JF4211 - 1 TMS

1.E.66.1.5  Uncharacterized protein of 112 aas and 1 N-terminal TMS.
  Example: UP of Pleomorphomonas diazotrophica
  Protein: PKR90880.1 - hypothetical protein CXZ10_05905 - Pleomorphomonas diazotrophica - 1 TMS

1.E.66.1.6  Uncharacterized protein of 153 aas and 2 N-terminal TMSs. This protein shows sequence similarity with other members of this family in the C-terminal domain, not in the first TMS.
  Example: UP of Salipiger sp.
  Protein: MAU46243.1 - MAG: hypothetical protein CMP09_15790 - Salipiger sp. - 2 TMS

1.E.66.1.7  DUF2730 family protein of 109 aas and 1 N-terminal TMS.
  Example: DUF2730 of Grimontia hollisae
  Protein: WP_158174741.1 - DUF2730 family protein - Grimontia hollisae - 1 TMS

1.E.66.1.8  DUF2730 family protein of 104 aas and 1 N-terminal TMS.
  Example: DUF2730 protein of Rhodobiaceae bacterium
  Protein: MCC0054319.1 - MAG: DUF2730 family protein - Rhodobiaceae bacterium - 1 TMS

1.E.66.1.9  DUF2730 protein of 100 aas and 1 TMS
  Example: DUF2730 protein of Ignatzschineria sp.
  Protein: WP_242148167.1 - DUF2730 family protein - Ignatzschineria sp. HR5S32 - 1 TMS

1.E.66.1.10  DUF2730 family protein of 111 aas and 1 TMS
  Example: DUF2730 protein of Rhizobium pusense
  Protein: WP_107339201.1 - DUF2730 family protein - Rhizobium pusense - 1 TMS

1.E.66.1.11  DUF2730 family protein of 131 aas and 1 TM
  Example: DUF2730 protein of Microvirga sp.
  Protein: WP_167671286.1 - DUF2730 family protein - Microvirga sp. c23x22 - 1 TMS

1.E.66.1.12  Uncharacterized protein of 103 aas and 1 TMS.
  Example: UP of Neptunomonas japonica
  Protein: WP_028468419.1 - hypothetical protein - Neptunomonas japonica - 1 TMS

1.E.66.1.13  DUF2730 family protein of 113 aas and 1 TM
  Example: DUF2730 protein of Halomonas profundi
  Protein: WP_237673595.1 - DUF2730 family protein - Halomonas profundi - 1 TMS

1.E.66.1.14  DUF2730 family proteinof 116 aas and 1 TM
  Example: DUF2730 protein of Pseudoalteromonas flavipulchra
  Protein: WP_010604001.1 - DUF2730 family protein - Pseudoalteromonas flavipulchra - 1 TMS

1.E.66.1.15  Uncharacterized protein of 140 aas and 1 TMS
  Example: UP of Alteromonadaceae bacterium
  Protein: MBN26275.1 - MAG: hypothetical protein CL578_14635 - Alteromonadaceae bacterium - 1 TMS

1.E.66.1.16  DUF2730 family protein of 144 aas and 1 TM
  Example: DUF2730 protein of Roseospira marina
  Protein: WP_170284485.1 - DUF2730 family protein - Roseospira marina - 1 TMS

1.E.66.1.17  Uncharacterized protein of 136 aas
  Example: UP of Inquilinus limosus
  Protein: WP_034831528.1 - hypothetical protein - Inquilinus limosus - 1 TMS

1.E.66.2.1  DUF2730 family protein of 141 aas and 1 N-terminal TMS.
  Example: DUF2730 protein of Azospirillum thiophilum
  Protein: WP_045585013.1 - DUF2730 family protein - Azospirillum thiophilum - 1 TMS

1.E.66.2.2  Uncharacterized protein of 134 aas and 1 TMS.
  Example: UP of Thalassolituus sp.
  Protein: PIQ38948.1 - MAG: hypothetical protein COW58_14430 - Thalassolituus sp. CG17_big_fil_post_rev_8_21_14_2_50_53_8 - 1 TMS

1.E.66.2.3  Uncharacterized protein of 136 aas and 1 TMS
  Example: UP of Caenispirillum bisanense
  Protein: WP_097281309.1 - hypothetical protein - Caenispirillum bisanense - 1 TMS

1.E.66.3.1  Uncharacterized protein of 127 aas and 1 TMS
  Example: UP of Bacteriophage sp.
  Protein: DAE69136.1 - MAG TPA: Protein of unknown function (DUF2730) - Bacteriophage sp. - 1 TMS

1.E.66.3.2  Uncharacterized protein of 122 aas
  Example: UP of Siphoviridae sp
  Protein: DAK87823.1 - MAG TPA: Protein of unknown function (DUF2730) - Siphoviridae sp. - 1 TMS

1.E.66.3.3  Uncharacterized protein of 127 aas
  Example: UP of Desulfovibrio fairfieldensis
  Protein: WP_062252146.1 - hypothetical protein - Desulfovibrio fairfieldensis - 1 TMS

1.E.66.3.4  Uncharacterized protein of 128 aas
  Example: UP of Deltaproteobacteria bacterium
  Protein: NCB23509.1 - MAG: DUF2730 family protein - Deltaproteobacteria bacterium - 1 TMS

1.E.66.3.5  DUF2730 family protein of 127 aa
  Example: DUF2730 protein of Methylocystaceae bacterium
  Protein: NVJ90863.1 - MAG: DUF2730 family protein - Methylocystaceae bacterium - 1 TMS

1.E.66.3.6  DUF2730 family protein of 128 aa
  Example: DUF2730 protein of Desulfovibrio mexicanus
  Protein: WP_089274709.1 - DUF2730 family protein - Desulfovibrio mexicanus - 1 TMS

1.E.66.4.1  Uncharacterized protein of 117 aas and 1 TMS
  Example: UP of Holophagales bacterium
  Protein: MYB20063.1 - MAG: hypothetical protein F4Y16_13925 - Holophagales bacterium - 1 TMS

1.E.66.4.2  Uncharacterized protein of 124 aas and 1 TMS
  Example: UP of Halomonas salina
  Protein: WP_035597028.1 - hypothetical protein - Halomonas salina - 1 TMS

1.E.66.4.3  DUF2730 family protein of 115 aas and 1 TMS
  Example: DUF2730 protein of Acidihalobacter prosperus
  Protein: WP_038086457.1 - DUF2730 family protein - Acidihalobacter prosperus - 1 TMS

1.E.66.4.4  Uncharacterized protein of 116 aas
  Example: UP of Myoviridae sp.
  Protein: DAV16080.1 - MAG TPA: Protein of unknown function (DUF2730) - Myoviridae sp. - 1 TMS

1.E.66.4.5  Uncharacterized protein of 116 aas
  Example: UP of Desulfoluna spongiiphila
  Protein: WP_152003898.1 - hypothetical protein - Desulfoluna spongiiphila - 1 TMS